Pathway figure: Comparative Study of Bacillus amyloliquefaciens X030 on the Intestinal Flora and Antibacterial Activity Against Aeromonas of Grass Carp
Paper: Comparative Study of Bacillus amyloliquefaciens X030 on the Intestinal Flora and Antibacterial Activity Against Aeromonas of Grass Carp. Pengji Zhou, et al. Front Cell Infect Microbiol. 2022;12:815436. PMC8821659, F4
Automatic matches of the figure's words to Homo sapiens gene names (unchecked): PDK2, CIT, AIR, ABAT, OTC

Caption: The diagram of metabolic pathways may be affected by addition of sucrose for BaX030, including glycolysis/gluconeogenesis, TCA cycle, pentose phosphate pathway, purine metabolism, fatty acid/amino acid synthesis and metabolism, etc. The marked genes in red corresponding to the proteins were up-regulated, and the green were down-regulated.
